Organism: Caldanaerobacter subterraneus subsp. tengcongensis (strain DSM 15242 / JCM 11007 / NBRC 100824 / MB4) (Thermoanaerobacter tengcongensis)

Sub-pathway: L-tryptophan from chorismate
Step 2 of 5: Anthranilate phosphoribosyltransferase, gene trpD (TTE1581), UniProt Q8R9M6, EC 2.4.2.18
  N-(5-phospho-beta-D-ribosyl)anthranilate + diphosphate = 5-phospho-alpha-D-ribose 1-diphosphate + anthranilate [RHEA:11768]
  Cofactors: Mg(2+)
  Function: Catalyzes the transfer of the phosphoribosyl group of 5-phosphorylribose-1-pyrophosphate (PRPP) to anthranilate to yield N-(5'-phosphoribosyl)-anthranilate (PRA).
  Evidence for the pathway: by sequence model
Step 3 of 5: N-(5'-phosphoribosyl)anthranilate isomerase, gene trpF (TTE1579), UniProt Q8R9M8, EC 5.3.1.24
  N-(5-phospho-beta-D-ribosyl)anthranilate = 1-(2-carboxyphenylamino)-1-deoxy-D-ribulose 5-phosphate [RHEA:21540]
  Evidence for the pathway: by sequence model
Step 4 of 5: Indole-3-glycerol phosphate synthase, gene trpC (TTE1580), UniProt Q8R9M7, EC 4.1.1.48
  1-(2-carboxyphenylamino)-1-deoxy-D-ribulose 5-phosphate + H(+) = (1S,2R)-1-C-(indol-3-yl)glycerol 3-phosphate + CO2 + H2O [RHEA:23476]
  Evidence for the pathway: by sequence model
Step 5 of 5: Tryptophan synthase alpha chain, gene trpA (TTE1577), UniProt Q8R9N0, EC 4.2.1.20
  (1S,2R)-1-C-(indol-3-yl)glycerol 3-phosphate + L-serine = D-glyceraldehyde 3-phosphate + L-tryptophan + H2O [RHEA:10532]
  Function: The alpha subunit is responsible for the aldol cleavage of indoleglycerol phosphate to indole and glyceraldehyde 3-phosphate.
  Evidence for the pathway: by sequence model
Step 5 of 5: Tryptophan synthase beta chain, gene trpB (TTE1578), UniProt Q8R9M9, EC 4.2.1.20
  (1S,2R)-1-C-(indol-3-yl)glycerol 3-phosphate + L-serine = D-glyceraldehyde 3-phosphate + L-tryptophan + H2O [RHEA:10532]
  Cofactors: pyridoxal 5'-phosphate
  Function: The beta subunit is responsible for the synthesis of L-tryptophan from indole and L-serine.
  Evidence for the pathway: by sequence model

Pathway: L-tryptophan biosynthesis (amino-acid biosynthesis) in Caldanaerobacter subterraneus subsp. tengcongensis (strain DSM 15242 / JCM 11007 / NBRC 100824 / MB4) (Thermoanaerobacter tengcongensis).
